Terpenoid biosynthesis pathway in T
Genome sequencing and functional analysis of a multipurpose medicinal herb Tinospora cordifolia (Giloy). Shruti Mahajan, et al. Sci Rep. 2024;14(NA). PMC10837142, F5

Terpenoid biosynthesis pathway in T. cordifolia. This pathway indicates the genes involved in biosynthesis of terpenoids in T. cordifolia. It includes 1-deoxy-D-xylulose-5-phosphate synthase (DXS), 1-deoxy-D-xylulose-5-phosphate reductoisomerase (DXR), 2-C-methyl-D-erythritol 4-phosphate cytidylyltransferase (ispD), 4-diphosphocytidyl-2-C-methyl-D-erythritol kinase (ispE), 2-C-methyl-D-erythritol 2,4-cyclodiphosphate synthase (ispF), (E)-4-hydroxy-3-methylbut-2-enyl-diphosphate synthase (ispG), 4-hydroxy 3-methylbut-2-en-1-yl diphosphate reductase (ispH), Acetoacetyl-CoA thiolase (AACT), HMG-CoA synthase (HMGS), HMG-CoA reductase (HMGR), Mevalonate kinase (MK), Phosphomevalonate kinase (PMK), Mevalonate-5-diphosphate decarboxylase (MDD), Isopentenyl diphosphate isomerase (IDI), Geranyl diphosphate synthase (GPPS), Farnesyl diphosphate synthase (FPPS), Geranylgeranyl diphosphate synthase (GGPS), Farnesol kinase (FOLK), Farnesyl-diphosphate farnesyltransferase 1 (FDFT1), and Squalene monooxygenase (SQLE). Genes in red, blue, pink and green represents genes showing high nucleotide divergence, unique amino acid substitutions, positive selection, and multiple signatures of adaptive evolution, respectively

Candidate Homo sapiens genes, from OCR of the figure and alias matching: MVD, SQLE, FDFT1, GGPS1
